Reaction: IMP + H(+) + chorismate + phosphoenolpyruvate = CO2 + pyruvate + futalosine + 2 phosphate
Mass and charge balanced.
Compounds:
- IMP (MNXM1101868; chebi:58053), C10H11N4O8P, charge -2, SMILES O=C1NC=NC2=C1N=CN2[C@@H]1O[C@H](COP(=O)([O-])[O-])[C@@H](O)[C@H]1O
- H(+) (MNXM1; mnx:PROTON), H, charge 1, SMILES [H+]
- chorismate (MNXM337; chebi:29748), C10H8O6, charge -2, SMILES C=C(O[C@@H]1C=C(C(=O)[O-])C=C[C@H]1O)C(=O)[O-]
- phosphoenolpyruvate (MNXM73; chebi:58702), C3H2O6P, charge -3, SMILES C=C(OP(=O)([O-])[O-])C(=O)[O-]
- CO2 (MNXM13; chebi:16526), CO2, charge 0, SMILES O=C=O
- pyruvate (MNXM23; chebi:15361), C3H3O3, charge -1, SMILES CC(=O)C(=O)[O-]
- futalosine (MNXM3596; chebi:58863), C19H17N4O7, charge -1, SMILES O=C([O-])C1=CC=CC(C(=O)CC[C@H]2O[C@@H](N3C=NC4=C3N=CNC4=O)[C@H](O)[C@@H]2O)=C1
- phosphate (MNXM9; chebi:43474), HO4P, charge -2, SMILES [H]OP(=O)([O-])[O-]

The same reaction in each source database:
- BiGG: CO2 CO2 + 2 Phosphate + Pyruvate + Futalosine = Chorismate + H+ + IMP C10H11N4O8P + Phosphoenolpyruvate

Names: Futalosine synthase

Source identifiers: BiGG FUTS
MetaNetX MNXR99766
